sophorolipid biosynthesis

Organisms with evidence: Starmerella bombicola, Arabidopsis thaliana
Source: MetaCyc
The source copy stores no step order; order and directions below are inferred from shared metabolites.

Steps:
1. UDP-α-D-glucose + a hydroxylated fatty acid => a β-D-glucosyloxyfatty acid + UDP + H+ (EC 2.4.1.-; RXN-13885)
   enzyme: hydroxy fatty acid β-glucosyltransferase, gene not recorded (protein fatty acid-β-glucosyltransferase)
   enzyme: UDP-glucose:hydroxy fatty acid glucosyltransferase [Starmerella bombicola], encoded by UGTA1 (E7CQW6)
2. UDP-α-D-glucose + a β-D-glucosyloxyfatty acid => a sophorosyloxyfatty acid + UDP + H+ (EC 2.4.1.-; RXN-13886)
   enzyme: β-D-glucosyloxyfatty acid glucosyltransferase, gene not recorded (protein fatty acid-β-glucosyltransferase)
   enzyme: UDP-glucose:β-D-glucosyloxy fatty acid glucosyltransferase, gene not recorded
   enzyme: UDP-glucose:beta-D-glucosyloxy fatty acid glucosyltransferase [Starmerella bombicola], encoded by UGTB1
3. a sophorosyloxyfatty acid + acetyl-CoA => a sophorosyloxyfatty acid  O(6'')-acetate + coenzyme A (EC 2.3.1.-; RXN-13887)
   enzyme: acetyl-CoA:sophorosyloxyfatty acid acetyltransferase, gene not recorded
4. a sophorosyloxyfatty acid  O(6'')-acetate + acetyl-CoA => a sophorosyloxyfatty acid 6',6''-diacetate + coenzyme A (EC 2.3.1.-; RXN-13888)
   enzyme: sophorosyloxyfatty acid O(6'')-acetate acetyltransferase, gene not recorded (protein acetyl-CoA:sophorosyloxyfatty acid acetyltransferase)
5. a long-chain fatty acid + oxygen + a reduced [NADPH-hemoprotein reductase] => an ω-hydroxy long-chain fatty acid + an oxidized [NADPH-hemoprotein reductase] + H2O (EC 1.14.14.80; RXN-16394)
   enzyme: long-chain fatty acid ω-hydroxylase [Arabidopsis thaliana], encoded by CYP704B1 (At1g69500)
   enzyme: fatty acid (ω-1)-hydroxylase [Starmerella bombicola], encoded by CYP52M1 (B8QHP1)

Genes (4): UGTA1, UGTB1, CYP704B1, CYP52M1

Identifier: SOPHOROSYLOXYDOCOSANOATE-SYN-PWY
Synonyms: sophorosyloxydocosanoate biosynthesis
Pathway class: Fatty Acid and Lipid Biosynthesis
Expected taxonomic range: Fungi
